Usp42 (MGI:MGI:1924050)
Organism: Mus musculus
Type: Gene Ontology causal activity model

Annotated activities:
- Usp42 has cysteine-type deubiquitinase activity [direct assay: PMID 16904385]